RHEA:84935: asiatate + UDP-alpha-D-glucose = asiatic acid 28-O-beta-D-glucoside + UDP

Left side:
- asiatate: CHEBI:234025; formula C30H47O5, charge -1; SMILES C[C@H]1[C@H](C)CC[C@]2(C(=O)[O-])CC[C@]3(C)C(=CC[C@@H]4[C@@]5(C)C[C@@H](O)[C@H](O)[C@@](C)(CO)[C@@H]5CC[C@]43C)[C@H]12
- UDP-alpha-D-glucose [UDP-α-D-glucose(2−)]: CHEBI:58885; formula C15H22N2O17P2, charge -2; SMILES O=c1ccn([C@@H]2O[C@H](COP(=O)([O-])OP(=O)([O-])O[C@H]3O[C@H](CO)[C@@H](O)[C@H](O)[C@H]3O)[C@@H](O)[C@H]2O)c(=O)[nH]1
Right side:
- asiatic acid 28-O-beta-D-glucoside [2α,3β,23α-trihydroxyurs-12-en-28-oic acid 28-O-β-D-glucopyranoside]: CHEBI:67952; formula C36H58O10, charge 0; SMILES C[C@H]1[C@H](C)CC[C@]2(C(=O)O[C@@H]3O[C@H](CO)[C@@H](O)[C@H](O)[C@H]3O)CC[C@]3(C)C(=CC[C@@H]4[C@@]5(C)C[C@@H](O)[C@H](O)[C@@](C)(CO)[C@@H]5CC[C@]43C)[C@H]12
- UDP [UDP(3−)]: CHEBI:58223; formula C9H11N2O12P2, charge -3; SMILES O=c1ccn([C@@H]2O[C@H](COP(=O)([O-])OP(=O)([O-])[O-])[C@@H](O)[C@H]2O)c(=O)[nH]1
Reaction SMILES (left to right): [H][C@]12CC=C3[C@@](C)(CC[C@@]4(C(=O)[O-])CC[C@@H](C)[C@H](C)[C@@]34[H])[C@]1(C)CC[C@]1([H])[C@]2(C)C[C@@H](O)[C@H](O)[C@@]1(C)CO.O=C1C=CN([C@@H]2O[C@H](COP(=O)([O-])OP(=O)([O-])O[C@H]3O[C@H](CO)[C@@H](O)[C@H](O)[C@H]3O)[C@@H](O)[C@H]2O)C(=O)N1>>[H][C@]12C/C=C3\[C@@](C)(CC[C@@]4(C(=O)O[C@@H]5O[C@H](CO)[C@@H](O)[C@H](O)[C@H]5O)CC[C@@H](C)[C@H](C)[C@@]34[H])[C@]1(C)CC[C@]1([H])[C@]2(C)C[C@@H](O)[C@H](O)[C@@]1(C)CO.O=C1C=CN([C@@H]2O[C@H](COP(=O)([O-])OP(=O)([O-])[O-])[C@@H](O)[C@H]2O)C(=O)N1
Status: approved, chemically balanced.

Literature: PMID:40215734, PMID:28716424
